Curated chemical-gene interactions, Comparative Toxicogenomics Database
Organism: Cavia porcellus

The compound results in decreased activity of protein:
- ADCYAP1 (PMID 32001221)

Interactions in context:
- TRPM4 protein affects the susceptibility to the compound (PMID 33625779)

Effects on cell and tissue processes:
- the compound affects cellular calcium ion homeostasis, in Urinary Bladder, Muscle, Smooth, Cells, Cultured, Intracellular Space (PMID 23302778)
- [the compound affects cellular calcium ion homeostasis] which results in decreased abundance of Calcium, in Urinary Bladder, Muscle, Smooth, Cells, Cultured, Intracellular Space (PMID 23302778)
- the compound results in decreased monoatomic cation channel activity, in Urinary Bladder, Muscle, Smooth, Cells, Cultured (PMID 23302778)
- the compound affects smooth muscle contraction, in Urinary Bladder, Muscle, Smooth (PMID 33625779)
- the compound affects the reaction [Potassium Chloride results in increased smooth muscle contraction], in Urinary Bladder, Muscle, Smooth (PMID 33625779)
- the compound inhibits the reaction [Carbachol results in increased smooth muscle contraction], in Urinary Bladder, Muscle, Smooth (PMID 23302778)
- the compound inhibits the reaction [Potassium Chloride results in increased smooth muscle contraction], in Urinary Bladder, Muscle, Smooth (PMID 23302778)
- the compound results in decreased smooth muscle contraction, in Urinary Bladder, Muscle, Smooth (PMID 23302778)
- [TRPM4 protein affects the susceptibility to the compound] which affects smooth muscle contraction, in Urinary Bladder, Muscle, Smooth (PMID 33625779)

Compound: 9-phenanthrol (MeSH C091375)
